# Mitochondrial glutamate carrier 2 (gene SLC25A18, UniProt Q9H1K4, HMDBP03104, locus 22q11.2); also called GC-2, Glutamate/H(+) symporter 2, Solute carrier family 25 member 18

Organism: Homo sapiens
Type: enzyme
Location: Mitochondrion inner membrane; Multi-pass membrane protein
General function: Involved in binding
Specific function: Involved in the transport of glutamate across the inner mitochondrial membrane. Glutamate is cotransported with H(+).
Domains: Mito_carr (PF00153)

## Associated metabolites
L-Glutamic acid (PMID 17139284, 17016423)

## Gene Ontology
Cellular component: mitochondrial inner membrane; integral to membrane
Component: cell part; mitochondrial inner membrane; membrane; organelle inner membrane; organelle membrane
Function: binding
Molecular function: symporter activity
Process: transmembrane transport; establishment of localization; transport

## References
PMID 15489334, PMID 15461802, PMID 11897791, PMID 11381032